MNXR142530: D-lactate dehydrogenase, cytosolic/mitochondrial

Reaction: (R)-lactate [side 1] + 2 Cytochrome c3 [side 2] = 2 H(+) [side 2] + pyruvate [side 1] + 2 Cytochrome c2 [side 2]
Mass and charge balanced. Transport between compartments.
Compounds:
- (R)-lactate (MNXM1371362; chebi:16004), C3H5O3, charge -1, SMILES C[C@@H](O)C(=O)[O-]
- Cytochrome c3 (MNXM731953; seedM:cpd00109), C42H42FeN8O8S2*4, charge -1, SMILES [*]NC(=O)[C@H](CSC(C)C1=C(C)C2=N/C1=C\C1=C(C)C(CCC(=O)[O-])=C3/C=C4\N=C(/C=C5/C(C)=C(C(C)SC[C@H](NC([*])=O)C(=O)N[*])/C(=C/2)N5[Fe+]N13)C(C)=C4CCC(=O)[O-])NC([*])=O
- H(+) (MNXM1; mnx:PROTON), H, charge 1, SMILES [H+]
- pyruvate (MNXM23; chebi:15361), C3H3O3, charge -1, SMILES CC(=O)C(=O)[O-]
- Cytochrome c2 (MNXM731962; seedM:cpd00110), C42H42FeN8O8S2*4, charge -2, SMILES [*]NC(=O)[C@H](CSC(C)C1=C(C)C2=N/C1=C\C1=C(C)C(CCC(=O)[O-])=C3/C=C4\N=C(/C=C5/C(C)=C(C(C)SC[C@H](NC([*])=O)C(=O)N[*])/C(=C/2)N5[Fe]N13)C(C)=C4CCC(=O)[O-])NC([*])=O

The same reaction in each source database:
- ModelSEED rxn13246 (D-lactate dehydrogenase, cytosolic/mitochondrial; D-LACDcm; D-lactate dehydrogenase): 2 Cytochrome c3+ [outside] + D-Lactate [inside] = Pyruvate [inside] + 2 H+ [outside] + 2 Cytochrome c2+ [outside]
